ilicicolin H biosynthetic gene cluster (FunBGCs FBGC00560)

Organism: Nectria sp. B-13
Core enzymes: PKS-NRPS

Genes, in cluster order
- nccC (NecB13__000141; NecB13_:cds.g141.t1): cytochrome P450 monooxygenase NccC
- nccD (NecB13__000142; NecB13_:cds.g142.t1): SAM-dependent Diels-Alderase NccD
- nccB (NecB13__000143; NecB13_:cds.g143.t1): trans-acting enoylreductase NccB
- nccA (NecB13__000144; NecB13_:cds.g144.t1): polyketide synthase-nonribosomal peptide synthetase NccA
- nccE (NecB13__000145; NecB13_:cds.g145.t1): epimerase NccE

References: PMID 30905148, doi:10.1021/jacs.9b02204